# UNC45A
Organism: Homo sapiens
Identifier: Q9H3U1
Protein name: Protein unc-45 homolog A

Regulation collected from pathway and interaction resources:
1. FOXP3 (Forkhead box protein P3) regulates transcription of UNC45A [HTRIdb; PMID 20554955]
2. Binding partners, no direction known: HSP90AA1 [BioGRID, HINT, Lit-BM-17; PMID 27888470, 18285346, 19875381]; SMAD9 [HPRD, SPIKE; PMID 15231748]

Intercellular roles and location: intracellular